Molecular pathways involved in pituitary tumorigenesis
Pituitary Tumorigenesis—Implications for Management. Rodanthi Vamvoukaki, et al. Medicina (Kaunas). 2023 Apr;59(4). PMC10145673, F2

Molecular pathways involved in pituitary tumorigenesis. Growth factor signaling (receptor tyrosine kinases e.g., MET [103], KIT [104], PDGF [105], IGF-1, EGF, VEGF, and FGF receptor families [106]), Hippo signaling [17,107], Wnt signaling [108], Notch signaling [109], and Hedgehog signaling [110]. c-Met: tyrosine-protein kinase Met; HGB: hemoglobin; c-KIT: tyrosine-protein kinase KIT; SCF: stem cell factor; PDGFR: platelet-derived growth factor receptor; ERK: extracellular signal-regulated kinase; MDM1: the mouse double minute 2; BAD: BCL2-associated agonist of cell death; TSC: tuberous sclerosis complex1/2; RHEB: Ras homolog enriched in brain; mTORC: mechanistic target of rapamycin; SMO: smoothened; PTCH: protein patched homolog 1; SUFU: suppressor of fused homolog; Gli: glioma-associated oncogene homologue; MST1/2: mammalian sterile 20-like 1/2; SAV1: salvador; LATS1/2: large tumor suppressor homolog 1/2; MOB1: MOB kinase activator 1; YAP: yes-associated protein, TAZ: transcriptional co-activator with PDZ-binding motif (also called WWTR1); LRP: lipoprotein receptor-related protein; DVL: disheveled; GSK-3β: glycogen synthase kinase-3β; APC: adenomatosis polyposis coli; CK1α: casein kinase 1 alpha; NICD: intracellular domain of the Notch protein; ?: diverse, and some of them still unspecified upstream signals.

Text mining of the figure suggests these Homo sapiens genes: SMO, IGF1R, EGFR, MST1, SAV1, SUFU, APC, LATS1, PTEN, CTNNB1, TSC1, TSC2, RHEB, MDM2, BAD
